GMP biosynthesis in Chlorobium phaeovibrioides (strain DSM 265 / 1930) (Prosthecochloris vibrioformis (strain DSM 265))

Class: Purine metabolism

Sub-pathway: GMP from XMP (L-Gln route)
Step 1 of 1: GMP synthase [glutamine-hydrolyzing], gene guaA (Cvib_1589), UniProt A4SGJ0, EC 6.3.5.2
  XMP + L-glutamine + ATP + H2O = GMP + L-glutamate + AMP + diphosphate + 2 H(+) [RHEA:11680]
  Evidence for the pathway: by sequence model
